uracil degradation II (oxidative)

Source: MetaCyc pathway diagram

Processes:
1. uracil + H2O + A => barbiturate + A(H2) + 2 H+
   catalysed by: uracil/thymine oxidase (needs or is activated by barbiturate, 5-methyl-barbiturate)
2. H+ + H2O + barbiturate => ureidomalonate
   catalysed by: Bar (needs or is activated by Zn2+) (inhibited by cyanurate, (S)-dihydroorotate, alloxan)
3. H2O + ureidomalonate => H+ + malonate + urea
   catalysed by: N-malonylurea hydrolase

Identifier: PWY-6426
